NUDT5 (nudix (nucleoside diphosphate linked moiety X)-type motif 5)
Signalling relations curated in SPIKE. Organism: Homo sapiens.

Upstream: ATM regulates (effect not stated) NUDT5 by phosphorylation [Matsuoka 2007, PMID 17525332]
Interacts with: PRKAB1 (Y2H) [PMID 17145710, 17353931]; CSH1 (Y2H) [PMID 17145710]; MCM3AP (IP) [PMID 16169070]; IKBKE (Y2H) [PMID 17145710, 17353931]; TRAF6 (Y2H) [PMID 17145710, 17353931]; HLA-B (Y2H) [PMID 17145710, 17353931]; FTSJ1 (Y2H) [PMID 17145710, 17353931]; EIF6 (Y2H) [PMID 17145710, 17353931]; MCC (Y2H) [PMID 17145710]; HSPB9 (Y2H) [PMID 17145710]